MNXR202725: reaction in the MetaNetX namespace

Reaction: 3-hexadecanoyl-sn-glycerol + 1,2-di-(9Z-octadecenoyl)-sn-glycero-3-phosphocholine = 2-(9Z-octadecenoyl)-sn-glycero-3-phosphocholine + 1-(9Z)-octadecenoyl-3-hexadecanoyl-sn-glycerol
Mass and charge balanced.
Compounds:
- 3-hexadecanoyl-sn-glycerol (MNXM101880; chebi:64757), C19H38O4, charge 0, SMILES CCCCCCCCCCCCCCCC(=O)OC[C@H](O)CO
- 1,2-di-(9Z-octadecenoyl)-sn-glycero-3-phosphocholine (MNXM1364449; chebi:74669), C44H84NO8P, charge 0, SMILES CCCCCCCC/C=C\CCCCCCCC(=O)OC[C@H](COP(=O)([O-])OCC[N+](C)(C)C)OC(=O)CCCCCCC/C=C\CCCCCCCC
- 2-(9Z-octadecenoyl)-sn-glycero-3-phosphocholine (MNXM1364346; chebi:76071), C26H52NO7P, charge 0, SMILES CCCCCCCC/C=C\CCCCCCCC(=O)O[C@H](CO)COP(=O)([O-])OCC[N+](C)(C)C
- 1-(9Z)-octadecenoyl-3-hexadecanoyl-sn-glycerol (MNXM146038; chebi:75867), C37H70O5, charge 0, SMILES CCCCCCCC/C=C\CCCCCCCC(=O)OC[C@@H](O)COC(=O)CCCCCCCCCCCCCCC

The same reaction in each source database:
- Rhea 77731: 3-hexadecanoyl-sn-glycerol + 1,2-di-(9Z-octadecenoyl)-sn-glycero-3-phosphocholine = 1-(9Z)-octadecenoyl-3-hexadecanoyl-sn-glycerol + 2-(9Z-octadecenoyl)-sn-glycero-3-phosphocholine
